Organism: Homo sapiens
Source: CORUM
Cell line: HEK293T cells
Purification: pull down
Reference: PMID 17392790

Subunits (2):
- RIGI (RNA sensor RIG-I): Antiviral innate immune response receptor RIG-I
- TRIM25 (tripartite motif containing 25): E3 ubiquitin/ISG15 ligase TRIM25

Complex: DDX58-TRIM25 complex
TRIM25 E3 ubiquitin ligase induces the Lys 63-linked ubiquitination of RIG-I, which is crucial for the cytosolic RIG-I signalling pathway to elicit host antiviral innate immunity (PMID:17392790). Viruses have evolved several strategies to evade the immune system of the host. Influenza A virus NS1 targets the ubiquitin ligase TRIM25 and prevents RIG-I-TRIM25 complex formation to evade recognition by the host viral RNA sensor RIG-I (PMID:19454348).
Synonyms: RIG-I-TRIM25 complex; Ubiquitin E3 ligase (TRIM25, DDX58)
Functions: pattern recognition receptor signaling pathway; cytoplasm; protein ubiquitination; modulation by virus of host process; positive regulation of type I interferon production; intracellular signal transduction; RIG-I signaling pathway; innate immune response; defense response to virus
